Reaction: N-(1-deoxy-D-fructos-1-yl)-L-asparagine (MNXM1559891) + H2O (WATER) = N-(1-deoxy-D-fructos-1-yl)-L-aspartate (MNXM1559892) + NH4(+) (MNXM729302)
Mass and charge balanced.
Compounds:
- N-(1-deoxy-D-fructos-1-yl)-L-asparagine (MNXM1559891; metacycM:CPD-26024), C10H18N2O8, charge 0, SMILES NC(=O)C[C@H]([NH2+]CC(=O)[C@@H](O)[C@H](O)[C@H](O)CO)C(=O)[O-]
- H2O (WATER; mnx:WATER), H2O, charge 0, SMILES [H]O[H]
- N-(1-deoxy-D-fructos-1-yl)-L-aspartate (MNXM1559892; metacycM:CPD-26025), C10H16NO9, charge -1, SMILES O=C([O-])C[C@H]([NH2+]CC(=O)[C@@H](O)[C@H](O)[C@H](O)CO)C(=O)[O-]
- NH4(+) (MNXM729302; chebi:28938), H4N, charge 1, SMILES [H][N+]([H])([H])[H]

The same reaction in each source database:
- MetaCyc: N-(1-deoxy-D-fructos-1-yl)-L-asparagine + H2O => N-(1-deoxy-D-fructos-1-yl)-L-aspartate + ammonium

Names: asparaginase
EC numbers: 3.5.1.1 (asparaginase)
Source identifiers: MetaCyc RXN-23525
MetaNetX MNXR200104
